IPP (Homo sapiens): relations recorded in Comparative Toxicogenomics Database
This database curates links between chemicals and genes. Its gene-to-gene pairs are inferred by rule, often only because both genes are linked to the same chemical, so the cited papers may not show a direct effect.

IPP has its expression controlled by NOG [PMID 27188386].
IPP is affected by CGP 52608 [PMID 28238834]; N(alpha)-methyl-L-tryptophan [PMID 31054353]; Resveratrol [PMID 23557933]; Vitamin E [PMID 19244175]; butanal [PMID 26079696]; cadmium atom [PMID 35301059]; cisplatin [PMID 27392435]; copper(II) oxide [PMID 22077320]; copper(II) sulfate [PMID 19549813]; cyclosporin A [PMID 20106945]; dorsomorphin [PMID 27188386]; ethyl methanesulfonate [PMID 23649840]; hydrogen peroxide [PMID 18951874]; leflunomide [PMID 28988120]; methyl methanesulfonate [PMID 23649840]; methylmercury chloride [PMID 28001369]; nickel atom [PMID 25583101]; silicon dioxide [PMID 25351596]; temozolomide [PMID 31758290]; trichostatin A [PMID 24935251, 26272509, 27188386, 28542535]; urethane [PMID 28818685]; valproic acid [PMID 23179753, 25979313, 26272509, 27188386, 28001369, 29154799].
IPP is in a complex with RORA.